Nonribosomal peptide synthetase ecdA (gene ECDA, UniProt K0E4D7, HMDBP13372); also called NRPS ecdA, Echinocandin B biosynthetic cluster protein A

Organism: Aspergillus sp. ATCC 58397
EC: 6.3.2.-
Specific function: Nonribosomal peptide synthetase; part of the gene cluster that mediates the biosynthesis of echinocandin B, a fungal lipidated cyclic hexapeptide that acts as an antifungal agent (PubMed:22998630). Linoleoyl-AMP, produced by the fatty-acyl-AMP ligase ecdI, is transferred to the initiation carrier domain (T0) of ecdA (PubMed:22998630). The linoleoyl-S-phosphopantetheinyl-T0 is sequentially extended with L-ornithine, L-threonine, L-proline, L-homotyrosine, L-threonine, and 4R-methyl-L-proline to form the linear hexapeptide (PubMed:22998630). Thereafter, the terminal condensation (C7) performs macrocyclization of the NRPS product and the cyclic scaffold is released from ecdA (PubMed:22998630). All six of the amino acid residues are hydroxylated, including 4R,5R-dihydroxy-L-ornithine, 4R-hydroxyl-L-proline, 3S,4S-dihydroxy-L-homotyrosine, and 3S-hydroxyl-4S-methyl-L-prolin (PubMed:22998630). In the pathway, all the hydroxylation reactions are proposed to occur following completion of the cyclic peptide, so the unhydroxylated precursor produced by ecdA will undergo six rounds of hydroxylation (PubMed:22998630). Five hydroxylase genes (ecdG, ecdH, ecdK, htyE and htyF) are embedded within the echinocandin B (ecd) and L-homotyrosine (hty) clusters (PubMed:22998630).
Domains: PP-binding (PF00550), AMP-binding (PF00501), Condensation (PF00668)

Associated metabolites
Echinocandin B

Gene Ontology
Molecular function: ligase activity; isomerase activity; phosphopantetheine binding

References
PMID 22998630